cilostamide
Mus musculus, Comparative Toxicogenomics Database, MeSH C021294

Effects on cell and tissue processes:
- cilostamide promotes the reaction [Thioctic Acid results in increased lipid catabolic process], in Adipocytes, 3T3 Cells (PMID 22941773)
- [Sildenafil Citrate co-treated with cilostamide] inhibits the reaction [Isoproterenol results in increased striated muscle contraction], in Heart, Muscle Cells (PMID 20107996)
